MNXR137526: keto-ylation-2-for-keto-meroacid-2

Reaction: NADH (MNXM10) + 19-keto-cis-41-C57oyl-ACP (MNXM9728) = cis-41-C57oyl-ACP (MNXM8430) + NAD(+) (MNXM8)
Not balanced or not checked.
Compounds:
- NADH (MNXM10; chebi:57945), C21H27N7O14P2, charge -2, SMILES NC(=O)C1=CN([C@@H]2O[C@H](COP(=O)([O-])OP(=O)([O-])OC[C@H]3O[C@@H](N4C=NC5=C4N=CN=C5N)[C@H](O)[C@@H]3O)[C@@H](O)[C@H]2O)C=CC1
- 19-keto-cis-41-C57oyl-ACP (MNXM9728; seedM:cpd16950)
- cis-41-C57oyl-ACP (MNXM8430; seedM:cpd16933)
- NAD(+) (MNXM8; chebi:57540), C21H26N7O14P2, charge -1, SMILES NC(=O)C1=CC=C[N+]([C@@H]2O[C@H](COP(=O)([O-])OP(=O)([O-])OC[C@H]3O[C@@H](N4C=NC5=C4N=CN=C5N)[C@H](O)[C@@H]3O)[C@@H](O)[C@H]2O)=C1

The same reaction in each source database:
- ModelSEED rxn13484 (keto-ylation-2-for-keto-meroacid-2; KET2KMER2): NAD + cis-41-C57oyl-ACP = NADH + H+ + 19-keto-cis-41-C57oyl-ACP
